Complex: Calm1-Kcnq2-Kcnq3 complex
Organism: Rattus norvegicus
Source: CORUM 5.0

Subunits:
1. Calm1
2. Kcnq2
3. Kcnq3